Relations between molecules in a Homo sapiens pathway from HumanCyc.
These relations were computed from reaction records, so a cited paper may support only one of the underlying steps.

- PTGS2 catalyses a step that precedes the step catalysed by ALOX5 [PMID 7568157, 12391014, 15753205, 17114001].
- hydrogen donor is consumed under control of PTGS2 [PMID 7568157, 12391014, 15753205, 16373578].
- (4Z,7Z,10Z,13Z,16Z,19Z)-docosahexaenoate is consumed under control of PTGS2 [PMID 12391014, 17244615, 20436486, 23786234, 25139562, 26712011 and 1 more].
- 17(R)-HDoHE(1-) is consumed under control of ALOX5 [PMID 12391014].
- 7S,8S-epoxy-17R-hydroxydocosahexaenoic acid is used to produce aspirin-triggered resolvin D1, aspirin-triggered resolvin D2 [PMID 2995393, 12391014, 17244615, 18437155, 19865173].
- hydrogen donor is used to produce acceptor [PMID 3107223, 3931955, 6406469, 9378846, 10027795, 11050152 and 4 more]; 17(R)-HDoHE(1-).
- (4Z,7Z,10Z,13Z,16Z,19Z)-docosahexaenoate is used to produce 17(R)-HDoHE(1-), acceptor.
- ALOX5 controls production of 7S,8S-epoxy-17R-hydroxydocosahexaenoic acid [PMID 6322165, 8376607, 12391014].
- PTGS2 controls production of acceptor [PMID 7568157, 12391014, 15753205, 16373578]; 17(R)-HDoHE(1-) [PMID 12391014].
- hydrogen donor reacts with (4Z,7Z,10Z,13Z,16Z,19Z)-docosahexaenoate.

Genes (2): ALOX5, PTGS2
Small molecules (7): (4Z,7Z,10Z,13Z,16Z,19Z)-docosahexaenoate; 17(R)-HDoHE(1-); 7S,8S-epoxy-17R-hydroxydocosahexaenoic acid; acceptor; aspirin-triggered resolvin D1; aspirin-triggered resolvin D2; hydrogen donor

Pathway: aspirin triggered resolvin D biosynthesis